Reaction: UDPglucuronate:3-beta-D-galactosyl-4-beta-D-galactosyl-O-beta-D-xylosylprotein D-glucuronosyltransferase
KEGG reaction R04607

Equation:
UDP-glucuronate + 3-beta-D-Galactosyl-4-beta-D-galactosyl-O-beta-D-xylosylprotein <=> UDP + 3-beta-D-Glucuronosyl-3-beta-D-galactosyl-4-beta-D-galactosyl-O-beta-D-xylosylprotein

Compounds:
- UDP (C00015, C9H14N2O12P2)
- UDP-glucuronate (C00167, C15H22N2O18P2)
- 3-beta-D-Galactosyl-4-beta-D-galactosyl-O-beta-D-xylosylprotein (C04825, C21H34N2O17R2)
- 3-beta-D-Glucuronosyl-3-beta-D-galactosyl-4-beta-D-galactosyl-O-beta-D-xylosylprotein (C04903, C27H42N2O23R2)

Substrate-product pairs:
- UDP / UDP-glucuronate (RC00005)
- 3-beta-D-Galactosyl-4-beta-D-galactosyl-O-beta-D-xylosylprotein / 3-beta-D-Glucuronosyl-3-beta-D-galactosyl-4-beta-D-galactosyl-O-beta-D-xylosylprotein (RC00049)

Enzymes:
- galactosylgalactosylxylosylprotein 3-beta-glucuronosyltransferase (EC 2.4.1.135)

Comment:
- Same as: R05928
